CRYZ (crystallin, zeta (quinone reductase))
Signalling relations curated in SPIKE. Organism: Homo sapiens.

- Upstream: TP53 inhibits (-) CRYZ by transcription regulation. Automated transfer [Riley 2008, PMID 18431400]
- Interacts with: IKBKE (Y2H) [PMID 17145710]; MCC (Y2H) [PMID 17145710]